MNXR116163: phosphoserine phosphatase

Reaction: O-phosphoserine (MNXM1107213) + H2O (WATER) = 2 H(+) (MNXM1) + serine (MNXM737786) + phosphate (MNXM9)
Mass and charge balanced.
Compounds:
- O-phosphoserine (MNXM1107213; chebi:37712), C3H8NO6P, charge 0, SMILES NC(COP(=O)(O)O)C(=O)O
- H2O (WATER; mnx:WATER), H2O, charge 0, SMILES [H]O[H]
- H(+) (MNXM1; mnx:PROTON), H, charge 1, SMILES [H+]
- serine (MNXM737786; chebi:17822), C3H7NO3, charge 0, SMILES NC(CO)C(=O)O
- phosphate (MNXM9; chebi:43474), HO4P, charge -2, SMILES [H]OP(=O)([O-])[O-]
EC numbers: 3.1.3.3 (phosphoserine phosphatase)

The same reaction in each source database:
- MetaCyc PSERPHOSPHA-RXN: L(or D)-O-phosphoserine + H2O + H+ => D-or-L-serine + phosphate
- ModelSEED rxn20629 (phosphoserine phosphatase; L-3-phosphoserine phosphatase homolog; O-phosphoserine phosphohydrolase; PSERPHOSPHA-RXN.c; Phosphoserine phosphatase): H2O + Phosphoserines = Phosphate + Serines
- ModelSEED rxn28102 (L-3-phosphoserine phosphatase homolog; O-phosphoserine phosphohydrolase; PSERPHOSPHA-RXN.d; Phosphoserine phosphatase; phosphoserine phosphatase): H2O + Phosphoserines = Phosphate + Serines
